Organism: Salmonella gallinarum (strain 287/91 / NCTC 13346)

Sub-pathway: S-adenosylmethioninamine from S-adenosyl-L-methionine
Step 1 of 1: S-adenosylmethionine decarboxylase proenzyme, gene speD (SG0168), UniProt B5RHA4, EC 4.1.1.50
  S-adenosyl-L-methionine + H(+) = S-adenosyl 3-(methylsulfanyl)propylamine + CO2 [RHEA:15981]
  Cofactors: pyruvate
  Evidence for the pathway: by sequence model

Pathway: S-adenosylmethioninamine biosynthesis (amine and polyamine biosynthesis) in Salmonella gallinarum (strain 287/91 / NCTC 13346).
